Caption: Testosterone deficiency in patients and mice with SCD is associated with priapism. Normalization of testosterone levels in SCD mice, by stimulating endogenous testicular testosterone production, reverses molecular abnormalities involving PDE5/oxidative stress signaling in the penis and decreases priapism susceptibility. The success of reducing priapism by restoring physiologic testosterone levels without reducing intratesticular testosterone suggests a novel, targetable pathway for treating hypogonadal men, including individuals with SCD, without adversely affecting fertility. SCD, sickle cell disease; PDE5, phosphodiesterase type 5.
Paper: TSPO ligand FGIN-1-27 controls priapism in sickle cell mice via endogenous testosterone production. Biljana Musicki, et al. J Cell Physiol. :10.1002/jcp.30075. PMC7882022, F7
Pathway figure: TSPO ligand FGIN-1-27 controls priapism in sickle cell mice via endogenous testosterone production
